# (+)-cis,cis-nepetalactol synthase
KEGG ortholog K01861
Symbol: NEPS3
EC: 5.5.1.35

## Functional classification
  KEGG Orthology (KO) > Not Included in Pathway or Brite > Unclassified: metabolism > Enzymes with EC numbers
  Enzymes > 5. Isomerases > 5.5  Intramolecular lyases > 5.5.1  Intramolecular lyases (only sub-subclass identified to date) > 5.5.1.35  (+)-cis,cis-nepetalactol synthase

## References
  Lichman BR et al. Uncoupled activation and cyclization in catmint reductive terpenoid biosynthesis. Nat Chem Biol 15:71-79 (2019) doi:10.1038/s41589-018-0185-2
